A pathway in Homo sapiens.

How the pathway is wired (the order is not curated; it follows the arrows of the diagram):
1. KE1495: Substance interaction with the lung resident cell membrane components leads to KE1496: Increased, secretion of proinflammatory mediators
2. KE1496: Increased, secretion of proinflammatory mediators -- [Overview of proinflammatory and profibrotic mediators]
3. KE1496: Increased, secretion of proinflammatory mediators leads to KE1497: Increased, recruitment of inflammatory cells
4. KE1497: Increased, recruitment of inflammatory cells -- [Cells and molecules involved in local acute inflammatory response]
5. KE1497: Increased, recruitment of inflammatory cells leads to KE1498: Loss of alveolar capillary membrane integrity
6. KE1498: Loss of alveolar capillary membrane integrity leads to KE1499: Increased, activation of T (T) helper (h) type 2 cells
7. KE1499: Increased, activation of T (T) helper (h) type 2 cells leads to KE1500: Increased, fibroblast proliferation and myofibroblast differentiation
8. KE1500: Increased, fibroblast proliferation and myofibroblast differentiation leads to KE68: Increase, Collagen accumulation
9. KE68: Increase, Collagen accumulation -- [Lung fibrosis]
10. KE68: Increase, Collagen accumulation -- [Type I collagen synthesis in the context of osteogenesis imperfecta]
11. KE68: Increase, Collagen accumulation -- [Metabolic pathways of fibroblasts]
12. KE68: Increase, Collagen accumulation leads to KE1458: Pulmonary fibrosis
13. KE1458: Pulmonary fibrosis -- [Lung fibrosis]

This is the pathway: Pulmonary resident cell membrane interaction leading to pulmonary fibrosis
Organism: Homo sapiens. WikiPathways WP5677.
Classified as: respiratory system disease pathway; pulmonary fibrosis; macrophage; inflammatory cell

Molecular Adverse Outcome Pathway for AOP 173, "Substance interaction with the pulmonary resident cell membrane components leading to pulmonary fibrosis". Key Event nodes and the relationships between them are from AOP-Wiki RDF 97191db (2026-08-01); the green pathway nodes are the molecular pathways mapped to each Key Event and approved in the molAOP Builder (snapshot 2026-08-13).

Linked pathways: Overview of proinflammatory and profibrotic mediators; Metabolic pathways of fibroblasts; Cells and molecules involved in local acute inflammatory response; Lung fibrosis; Type I collagen synthesis in the context of osteogenesis imperfecta
Notes on components:
- [Overview of proinflammatory and profibrotic mediators]: molAOP Builder mapping: high confidence, other connection; assessment relationship=bidirectional, basis=known, specificity=includes, coverage=keysteps; approved 2026-08-11T12:15:52.003925
- [Metabolic pathways of fibroblasts]: molAOP Builder mapping: medium confidence, other connection; assessment relationship=bidirectional, basis=likely, specificity=includes, coverage=minor; approved 2026-07-29T16:51:24.932618
- [Cells and molecules involved in local acute inflammatory response]: molAOP Builder mapping: medium confidence, other connection; assessment relationship=bidirectional, basis=likely, specificity=includes, coverage=minor; approved 2026-08-10T10:33:34.038349
- [Lung fibrosis]: molAOP Builder mapping: low confidence, other connection; assessment relationship=bidirectional, basis=likely, specificity=includes, coverage=minor; approved 2026-08-11T11:45:08.475288
- [Type I collagen synthesis in the context of osteogenesis imperfecta]: molAOP Builder mapping: medium confidence, other connection; assessment relationship=bidirectional, basis=likely, specificity=loose, coverage=keysteps; approved 2026-07-29T16:51:24.932694
- [Lung fibrosis]: molAOP Builder mapping: high confidence, causative connection; assessment relationship=causative, basis=known, specificity=includes, coverage=keysteps; approved 2026-08-10T10:37:44.713444
References:
- Martens M et al. (2022) Providing Adverse Outcome Pathways from the AOP-Wiki in a Semantic Web Format to Increase Usability and Accessibility of the Content Appl In Vitro Toxicol. PMID 35388368
- Martens M et al. (2018) Introducing WikiPathways as a Data-Source to Support Adverse Outcome Pathways for Regulatory Risk Assessment of Chemicals and Nanomaterials Front Genet. PMID 30622555